MNXR174086: uridine diphosphogalactose-acetyllactosamine galactosyltransferase

Reaction: UDP (MNXM1102128) + ALPHA-D-GALACTOSYL-ETCETERA-GLUCOSAMINYL (MNXM491247) = UDP-alpha-D-galactose (MNXM1104754) + B-D-Gal-14-B-D-NAcGln-Glglycopeptides (MNXM491698)
Not balanced or not checked.
EC numbers: 2.4.1.87 (N-acetyllactosaminide 3-alpha-galactosyltransferase)

The same reaction in each source database:
- ModelSEED rxn17531 (uridine diphosphogalactose-acetyllactosamine galactosyltransferase; 2.4.1.151-RXN.c; N-acetyllactosaminide 3-alpha-galactosyltransferase; UDP-Gal:Galbeta1->4GlcNAc-R alpha1->3-galactosyltransferase; UDP-Gal:N-acetyllactosaminide alpha(1,3)-galactosyltransferase; UDP-Gal:N-acetyllactosaminide alpha-1,3-D-galactosyltransferase; UDP-Gal:beta-D-Gal(1,4)-D-GlcNAc alpha(1,3)-galactosyltransferase; UDP-galactose-acetyllactosamine alpha-D-galactosyltransferase; UDP-galactose:N-acetyllactosaminide 3-alpha-D-galactosyltransferase; UDP-galactose:beta-D-galactosyl-(1->4)-beta-N-acetyl-D-glucosaminyl-R 3-alpha-D-galactosyltransferase; UDP-galactose:beta-D-galactosyl-1,4-beta-N-acetyl-D-glucosaminyl-R 3-alpha-D-galactosyltransferase; UDPgalactose:beta-D-galactosyl-beta-1,4-N-acetyl-D-glucosaminyl-glycopeptide alpha-1,3-D-galactosyltransferase; alpha-galactosyltransferase; beta-D-galactosyl-N-acetylglucosaminylglycopeptide alpha-1,3-galactosyltransferase; glucosaminylglycopeptide alpha-1,3-galactosyltransferase; uridine diphosphogalactose-acetyllactosamine alpha1->3-galactosyltransferase; uridine diphosphogalactose-galactosylacetylglucosaminylgalactosylglucosylceramide galactosyltransferase): UDP-galactose + B-D-Gal-14-B-D-NAcGln-Glglycopeptides = UDP + H+ + ALPHA-D-GALACTOSYL-ETCETERA-GLUCOSAMINYL
- ModelSEED rxn37925 (2.4.1.151-RXN.e; N-acetyllactosaminide 3-alpha-galactosyltransferase; UDP-Gal:Galbeta1->4GlcNAc-R alpha1->3-galactosyltransferase; UDP-Gal:N-acetyllactosaminide alpha(1,3)-galactosyltransferase; UDP-Gal:N-acetyllactosaminide alpha-1,3-D-galactosyltransferase; UDP-Gal:beta-D-Gal(1,4)-D-GlcNAc alpha(1,3)-galactosyltransferase; UDP-galactose-acetyllactosamine alpha-D-galactosyltransferase; UDP-galactose:N-acetyllactosaminide 3-alpha-D-galactosyltransferase; UDP-galactose:beta-D-galactosyl-(1->4)-beta-N-acetyl-D-glucosaminyl-R 3-alpha-D-galactosyltransferase; UDP-galactose:beta-D-galactosyl-1,4-beta-N-acetyl-D-glucosaminyl-R 3-alpha-D-galactosyltransferase; UDPgalactose:beta-D-galactosyl-beta-1,4-N-acetyl-D-glucosaminyl-glycopeptide alpha-1,3-D-galactosyltransferase; alpha-galactosyltransferase; beta-D-galactosyl-N-acetylglucosaminylglycopeptide alpha-1,3-galactosyltransferase; glucosaminylglycopeptide alpha-1,3-galactosyltransferase; uridine diphosphogalactose-acetyllactosamine alpha1->3-galactosyltransferase; uridine diphosphogalactose-acetyllactosamine galactosyltransferase; uridine diphosphogalactose-galactosylacetylglucosaminylgalactosylglucosylceramide galactosyltransferase): UDP-galactose + B-D-Gal-14-B-D-NAcGln-Glglycopeptides = UDP + H+ + ALPHA-D-GALACTOSYL-ETCETERA-GLUCOSAMINYL
- ModelSEED rxn37926 (2.4.1.151-RXN.g; N-acetyllactosaminide 3-alpha-galactosyltransferase; UDP-Gal:Galbeta1->4GlcNAc-R alpha1->3-galactosyltransferase; UDP-Gal:N-acetyllactosaminide alpha(1,3)-galactosyltransferase; UDP-Gal:N-acetyllactosaminide alpha-1,3-D-galactosyltransferase; UDP-Gal:beta-D-Gal(1,4)-D-GlcNAc alpha(1,3)-galactosyltransferase; UDP-galactose-acetyllactosamine alpha-D-galactosyltransferase; UDP-galactose:N-acetyllactosaminide 3-alpha-D-galactosyltransferase; UDP-galactose:beta-D-galactosyl-(1->4)-beta-N-acetyl-D-glucosaminyl-R 3-alpha-D-galactosyltransferase; UDP-galactose:beta-D-galactosyl-1,4-beta-N-acetyl-D-glucosaminyl-R 3-alpha-D-galactosyltransferase; UDPgalactose:beta-D-galactosyl-beta-1,4-N-acetyl-D-glucosaminyl-glycopeptide alpha-1,3-D-galactosyltransferase; alpha-galactosyltransferase; beta-D-galactosyl-N-acetylglucosaminylglycopeptide alpha-1,3-galactosyltransferase; glucosaminylglycopeptide alpha-1,3-galactosyltransferase; uridine diphosphogalactose-acetyllactosamine alpha1->3-galactosyltransferase; uridine diphosphogalactose-acetyllactosamine galactosyltransferase; uridine diphosphogalactose-galactosylacetylglucosaminylgalactosylglucosylceramide galactosyltransferase): UDP-galactose + B-D-Gal-14-B-D-NAcGln-Glglycopeptides = UDP + H+ + ALPHA-D-GALACTOSYL-ETCETERA-GLUCOSAMINYL
